Biosynthesis of 2,3-dihydroxybenzoylserine in Stenotrophomonas maltophilia K279a

Organism: Stenotrophomonas maltophilia K279a (NCBI taxon 522373)
Biosynthetic class: NRPS, Type I
Locus: AM743169.1, positions 2850116-2873266
Annotation: completeness unknown, quality questionable.

Compounds
2,3-dihydroxybenzoylserine: bioactivity: siderophore

Genes, in cluster order
entA (Smlt2817, CAQ46278.1; 252 aa, - strand): putative enterobactin synthetase component A (2,3-dihydro-2,3-dihydroxybenzoate dehydrogenase). predicted role: biosynthetic; domain order PKS_KR; EC 1.3.1.28
entF (Smlt2818, CAQ46279.1; 1296 aa, - strand): putative enterobactin synthetase component F. predicted role: biosynthetic; domain order Condensation_Starter - AMP-binding - PCP - Thioesterase
Smlt2819 (CAQ46280.1; 86 aa, - strand): putative phosphopantetheine attachment site protein. predicted role: biosynthetic, additional; domain order PP-binding
Smlt2820 (CAQ46281.1; 210 aa, - strand): putative hydrolase. predicted role: biosynthetic, additional
Smlt2821 (CAQ46282.1; 550 aa, - strand): putative siderophore specific 2,3-dihydroxybenzoate-AMP ligase. predicted role: biosynthetic, additional; domain order AMP-binding
entC (Smlt2822, CAQ46283.1; 397 aa, - strand): putative enterobactin synthetase component C (isochorismate synthase). predicted role: biosynthetic; domains EntC; EC 5.4.4.2
Smlt2823 (CAQ46284.1; 398 aa, - strand): putative Major Facilitator Superfamily tetracycline resistance protein, class A. predicted role: transport
Smlt2824 (CAQ46285.1; 103 aa, - strand): putative transmembrane protein
Smlt2825 (CAQ46286.1; 311 aa, - strand): putative monooxygenase, luciferase-like. predicted role: biosynthetic, additional
Smlt2826 (CAQ46287.1; 149 aa, + strand): putative GCN5-related acetyltransferase
Smlt2827 (CAQ46288.1; 528 aa, + strand): conserved hypothetical exported protein
sodA (Smlt2828, CAQ46289.1; 209 aa, + strand): putative superoxide dismutase [Mn]. EC 1.15.1.1
Smlt2829 (CAQ46290.1; 191 aa, + strand): putative flavin reductase. predicted role: biosynthetic, additional
Smlt2830 (CAQ46291.1; 111 aa, + strand): conserved hypothetical protein
Smlt2831 (CAQ46292.1; 382 aa, - strand): putative transmembrane LINOLEOYL-CoA DESATURASE (DELTA(6)-DESATURASE). EC 1.14.19.3
Smlt2832 (CAQ46293.1; 369 aa, - strand): putative Fe/S OXIDOREDUCTASE. predicted role: other; EC 1.-.-.-
Smlt2833 (CAQ46294.1; 218 aa, + strand): putative TetR-family trancriptional regulatory protein. predicted role: regulatory
Smlt2834 (CAQ46295.1; 783 aa, + strand): putative autotransporter protein
Smlt2835 (CAQ46296.1; 755 aa, + strand): putative TonB-dependent outer membrane protein. predicted role: transport

References: PMID 34280083, doi:10.1099/mic.0.001071